Regulon: Cobalamin regulon
Species: Vibrio fischeri ES114
Database: RegPrecise 3
Biological process: Cobalamin biosynthesis
Effector: Adenosylcobalamin
Regulator family: RF00174
Regulog: Cobalamin - Vibrionales
Regulator type: RNA regulatory element
Size: 6 genes in 2 operons
Method: comparative genomics reconstruction; positions are relative to the first gene's start codon

Regulated operons:
Operon btuB-COG2102-COG0796
  Element: CTACTATTTCGCCCA... at -265 (score 91.9)
  btuB (VF_2435): Outer membrane vitamin B12 receptor BtuB
  COG2102 (VF_2434): Hypothetical amidotransferase related to B12 salvage
  COG0796 (VF_2433): putative glutamate racemase (EC 5.1.1.3)
Operon btuF-btuC-btuD
  Element: GATAGAATATCTCAA... at -150 (score 31.5)
  btuF (VF_A0973): Vitamin B12 ABC transporter, B12-binding component BtuF
  btuC (VF_A0972): Vitamin B12 ABC transporter, permease component BtuC
  btuD (VF_A0971): Vitamin B12 ABC transporter, ATPase component BtuD
